The Complex Relationships between Microglia, Alpha-Synuclein, and LRRK2 in Parkinson’s Disease
The Complex Relationships between Microglia, Alpha-Synuclein, and LRRK2 in Parkinson’s Disease. Jason Schapansky, et al. Neuroscience. ;302:74-88. PMC4383729, F2

In the neuron, αSyn may exist in an equilibrium between soluble (monomer, oligomer) and insoluble species (fibrillar). It could then be degraded by LRRK2-directed autophagy (1a) or be secreted into the extracellular milieu (scale of neuronal αSyn degradation pathways reduced for clarity). Neuronal αSyn is released via an unknown mechanism, and given the numerous ties between LRRK2 function and membrane dynamics, this process could be affected by LRRK2 (1b). As in the neuron, αSyn in the extracellular milieu may form higher order structures or remain as a monomer, where it can then interact with surrounding microglia (2). Extracellular αSyn could re-enter neurons, or interact with surrounding microglia. At the cell surface level, αSyn aggregates may activate different microglia receptors to initiate cell activation, where as monomeric αSyn may be inert. An activation of TLRs, or other as yet unidentified cell-surface receptors, would result in phosphorylation and membrane translocation of LRRK2 protein (3). LRRK2 recruited to ALP vesicles assist in the microglial activation response (4), modulating processes including the production/secretion of cytokines, phagocytosis of αSyn, or antigen processing to promote immune tolerance (5). Independently, it is believed that αSyn species are internalized by microglia (by a yet unknown mechanism) (6), potentially by passive diffusion (monomer), or by more active or receptor-mediated means (oligomer/fibrillar). LRRK2 may then regulate the degradation of these species through a lysosomal pathway (7). Dysregulation of these LRRK2-implicated pathways by pathogenic PD-associated missense mutations could then affect these pathways to result in neuroinflammation and accumulation of αSyn, respectively.
